Pathway figure: GTωA (glutaminase II) pathway
Paper: Metabolic Heterogeneity, Plasticity, and Adaptation to “Glutamine Addiction” in Cancer Cells: The Role of Glutaminase and the GTωA [Glutamine Transaminase—ω-Amidase (Glutaminase II)] Pathway. Arthur J. L. Cooper, et al. Biology (Basel). 2023 Aug;12(8). PMC10452834, F1

Caption: The GTωA (glutaminase II) pathway. Note the involvement of two enzymes—an l-glutamine transaminase and ω-amidase—that are involved in the production of ammonium from l-glutamine. Note also the equilibrium between open-chain (ω-amidase substrate) and lactam forms of KGM. KGM greatly favors the lactam form. GTK and GTL are glutamine transaminases (see Section 3 below)
